ModelSEED biochemistry: compounds

Latarcin 3a (cpd21338): KEGG C20105
Lycocitin 1 (cpd21339): KEGG C20106
Lycocitin 2 (cpd21340): KEGG C20107
Lycocitin 3 (cpd21341): KEGG C20108
Lycotoxin I (cpd21342): formula C135H224N38O29, charge 0; KEGG C20109
Lycotoxin II (cpd21343): formula C149H245N39O35S2, charge 0; KEGG C20110
Oxyopinin 1 (cpd21344): KEGG C20111
Oxyopinin 2a (cpd21345): KEGG C20112
Phrixotoxin 1 (cpd21346): KEGG C20113
Phrixotoxin 2 (cpd21347): KEGG C20114
Agelenin (cpd21348): KEGG C20115
Hanatoxin 1 (cpd21349): KEGG C20116
Huwentoxin-XI (cpd21350): KEGG C20117
Robustoxin (cpd21351): formula C206H313N59O59S9, charge 0; synonyms Delta-hexatoxin-Ar1a; KEGG C20118
Protein-cysteine (cpd21352): formula C13H17N6O7R5S, charge 0; synonyms Protein C-terminal CAAX; KEGG C20119; reaction: Farnesyldiphosphate + Protein-cysteine <=> PPi + S-Farnesyl protein (rxn16685)
Dibenz[c,h]acridine (cpd21355): formula C21H13N, charge 0, mass 279.0; SMILES c1ccc2c(c1)ccc1cc3ccc4ccccc4c3nc12; InChIKey BTVBCAKHMZHLFR-UHFFFAOYSA-N; synonyms 14-Azadibenz[a,j]anthracene; 3,4:5,6-Dibenzacridine; KEGG C20122
Dibromoacetic acid (cpd21356): formula C2HBr2O2, charge -1, mass 218.0; SMILES O=C([O-])C(Br)Br; InChIKey SIEILFNCEFEENQ-UHFFFAOYSA-M; synonyms 2,2-Dibromoacetic acid; DBAA; KEGG C20123
Benzo[b]naphtho[2,1-d]thiophene (cpd21357): formula C16H10S, charge 0, mass 234.0; SMILES c1ccc2c(c1)ccc1c3ccccc3sc21; InChIKey YEUHHUCOSQOCIX-UHFFFAOYSA-N; synonyms 1,2-Benzo-9-thiafluorene; KEGG C20124
Methylone (cpd21359): formula C11H14NO3, charge 1, mass 207.0; SMILES C[NH2+]C(C)C(=O)c1ccc2c(c1)OCO2; InChIKey VKEQBMCRQDSRET-UHFFFAOYSA-O; synonyms 2-(Methylamino)-1-(1,3-benzodioxol-5-yl)-1-propanone; KEGG C20126
alpha-Methyltryptamine (cpd21360): formula C11H15N2, charge 1, mass 174.0; SMILES CC([NH3+])Cc1c[nH]c2ccccc12; InChIKey QSQQQURBVYWZKJ-UHFFFAOYSA-O; synonyms Indopan; KEGG C20127
Bombykal (cpd21361): formula C16H28O, charge 0, mass 236.0; SMILES CCC/C=C\C=C\CCCCCCCCC=O; InChIKey OSFASEAZCNYZBW-SCFJQAPRSA-N; synonyms (Z,E)-10,12-Hexadecadienal; KEGG C20128
(S)-Warfarin (cpd21362): formula C19H15O4, charge -1, mass 308.0; SMILES CC(=O)C[C@@H](c1ccccc1)c1c([O-])c2ccccc2oc1=O; InChIKey PJVWKTKQMONHTI-HNNXBMFYSA-M; KEGG C20129; MetaCyc CPD-20636
(S)-Mephenytoin (cpd21363): formula C12H14N2O2, charge 0, mass 218.0; SMILES CC[C@@]1(c2ccccc2)NC(=O)N(C)C1=O; InChIKey GMHKMTDVRCWUDX-LBPRGKRZSA-N; KEGG C20130
Aclatonium (cpd21364): formula C10H20NO4, charge 1, mass 218.0; SMILES CC(=O)OC(C)C(=O)OCC[N+](C)(C)C; InChIKey SRZGFCNCQUMTCP-UHFFFAOYSA-N; KEGG C20131
Platensimycin (cpd21365): formula C24H26NO7, charge -1, mass 441.0; SMILES C[C@]12C[C@@]34C=CC(=O)[C@@](C)(CCC(=O)Nc5c(O)ccc(C(=O)[O-])c5O)[C@@H]3[C@H](C[C@@H]1C4)O2; InChIKey CSOMAHTTWTVBFL-OFBLZTNGSA-M; synonyms (-)-Platensimycin; (-)-platensimycin; PMN; KEGG C20132; MetaCyc CPD-15302; reaction: H2O + thioplatensimycin <=> H+ + H2S + Platensimycin (rxn59845)
Sugiresinol (cpd21366): formula C17H18O4, charge 0, mass 286.0; SMILES Oc1ccc([C@H]2C[C@@H](c3ccc(O)cc3)[C@H](O)CO2)cc1; InChIKey JQRWWSPNQHLXDY-GVDBMIGSSA-N; synonyms Sequirin A; KEGG C20133
4''-O-Carbamoyl ansamitocinoside P-3 (cpd21373): formula C38H52ClN3O15, charge 0, mass 825.0; SMILES COc1cc2cc(c1Cl)N([C@@H]1O[C@H](CO)[C@@H](OC(N)=O)[C@H](O)[C@H]1O)C(=O)C[C@H](OC(=O)C(C)C)[C@]1(C)O[C@H]1[C@H](C)[C@@H]1C[C@@](O)(NC(=O)O1)[C@H](OC)/C=C/C=C(\C)C2; InChIKey PULZTTSKUYCAPJ-GGHJJXNBSA-N; synonyms ACGP-3; KEGG C20140; reaction: Phosphate + 4''-O-Carbamoyl ansamitocinoside P-3 => Carbamoylphosphate + Ansamitocinoside P-3 (rxn16699)
Acridine (cpd21374): formula C13H9N, charge 0, mass 179.0; SMILES c1ccc2nc3ccccc3cc2c1; InChIKey DZBUGLKDJFMEHC-UHFFFAOYSA-N; KEGG C20141
Acridone (cpd21375): formula C13H9NO, charge 0, mass 195.0; SMILES O=c1c2ccccc2[nH]c2ccccc12; InChIKey FZEYVTFCMJSGMP-UHFFFAOYSA-N; synonyms 9(10H)-Acridone; 9,10-dihydro-9-oxoacridine; 9-acridone; acridanone; acridin-9(10H)-one; KEGG C20142; MetaCyc CPD-25691
beta-Carboline (cpd21390): formula C11H9N2, charge 1, mass 168.0; SMILES c1ccc2c(c1)[nH]c1c[nH+]ccc12; InChIKey AIFRHYZBTHREPW-UHFFFAOYSA-O; synonyms Norharman; carbazoline; norharman; KEGG C20157; MetaCyc CPD-15304
7-epi-alpha-Selinene (cpd21392): formula C15H24, charge 0, mass 204.0; SMILES C=C(C)[C@H]1CC[C@@]2(C)CCC=C(C)[C@@H]2C1; InChIKey OZQAPQSEYFAMCY-SOUVJXGZSA-N; synonyms (-)-7-epi-alpha-Selinene; (-)-7-epi-alpha-selinene; (2S,4aR,8aR)-4a,8-Dimethyl-2-(prop-1-en-2-yl)-1,2,3,4,4a,5,6,8a-octahydronaphthalene; (2S,4aR,8aR)-4a,8-dimethyl-2-(prop-1-en-2-yl)-1,2,3,4,4a,5,6,8a-octahydronaphthalene; 7betaH-eudesma-3,11-diene; KEGG C20159; MetaCyc CPD-8809; ChEBI 62224; reaction: Farnesyldiphosphate => PPi + 7-epi-alpha-Selinene (rxn16724)
CTOP (cpd21393): formula C50H69N11O11S2, charge 2, mass 1061.0; SMILES CC(O)C(NC(=O)C1NC(=O)C(C(C)O)NC(=O)C(CCC[NH3+])NC(=O)C(Cc2c[nH]c3ccccc23)NC(=O)C(Cc2ccc(O)cc2)NC(=O)C(NC(=O)C([NH3+])Cc2ccccc2)CSSC1(C)C)C(N)=O; InChIKey PZWWYAHWHHNCHO-UHFFFAOYSA-P; synonyms Phenylalanyl-cyclo(cysteinyltyrosyl-tryptophyl-ornithyl-threonyl-penicillamine)threoninamide; KEGG C20160
alpha-Guaiene (cpd21394): formula C15H24, charge 0, mass 204.0; SMILES C=C(C)[C@@H]1CC[C@H](C)C2=C(C1)[C@@H](C)CC2; InChIKey ADIDQIZBYUABQK-RWMBFGLXSA-N; synonyms (1S,4S,7R)-1,4-dimethyl-7-(prop-1-en-2-yl)-1,2,3,4,5,6,7,8-octahydroazulene; guaia-1(5),11-diene; KEGG C20161; MetaCyc CPD-8749; ChEBI 63443; reaction: Farnesyldiphosphate => PPi + alpha-Guaiene (rxn16725)
Viridiflorene (cpd21395): formula C15H24, charge 0, mass 204.0; SMILES CC1=C2CC[C@@H](C)[C@H]2[C@H]2[C@@H](CC1)C2(C)C; InChIKey WGTRJVCFDUCKCM-FMKGYKFTSA-N; synonyms (1aR,7R,7aS,7bR)-1,1,4,7-tetramethyl-1a,2,3,5,6,7,7a,7b-octahydro-1H-cyclopropa[e]azulene; 1,1,4,7-tetramethyl-1alpha,2,3,5,6,7,7alpha,7b-octahydro-1H-cyclopropa[e]azulene; Leden; Ledene; KEGG C20162; MetaCyc CPD-13857; ChEBI 63444; reaction: Farnesyldiphosphate => PPi + Viridiflorene (rxn16726)
5-epi-alpha-Selinene (cpd21396): formula C15H24, charge 0, mass 204.0; SMILES C=C(C)[C@@H]1CC[C@@]2(C)CCC=C(C)[C@H]2C1; InChIKey OZQAPQSEYFAMCY-RBSFLKMASA-N; synonyms (2R,4aR,8aS)-1,2,3,4,4a,5,6,8a-Octahydro-4a,8-dimethyl-2-(1-methylethenyl)naphthalene; (2R,4aR,8aS)-1,2,3,4,4a,5,6,8a-Octahydro-4a,8-dimethyl-2-(prop-1-en-2-yl)naphthalene; (2R,4aR,8aS)-1,2,3,4,4a,5,6,8a-octahydro-4a,8-dimethyl-2-(prop-1-en-2-yl)naphthalene; (2R,4aR,8aS)-4a,8-dimethyl-2-(prop-1-en-2-yl)-1,2,3,4,4a,5,6,8a-octahydronaphthalene; 5beta,7beta,10beta-eudesma-3,11-diene; 5beta-Eudesma-3,11-diene; 5beta-eudesma-3,11-diene; 8a-epi-alpha-Selinene; KEGG C20163; MetaCyc CPD-13858; ChEBI 63445; reaction: Farnesyldiphosphate => PPi + 5-epi-alpha-Selinene (rxn16728)
DPDPE (cpd21397): formula C30H39N5O7S2, charge 0, mass 645.0; SMILES CC1(C)SSC(C)(C)[C@@H](NC(=O)[C@@H]([NH3+])Cc2ccc(O)cc2)C(=O)NCC(=O)N[C@@H](Cc2ccccc2)C(=O)N[C@H]1C(=O)[O-]; InChIKey MCMMCRYPQBNCPH-WMIMKTLMSA-N; synonyms 2,5-Pen-enkephalin; Enkephalin, penicillamine(2,5)-; KEGG C20164
DSLET (cpd21398): formula C33H46N6O10, charge 0, mass 686.0; SMILES CC(C)C[C@H](NC(=O)[C@H](Cc1ccccc1)NC(=O)CNC(=O)[C@@H](CO)NC(=O)[C@@H]([NH3+])Cc1ccc(O)cc1)C(=O)N[C@H](C(=O)[O-])[C@@H](C)O; InChIKey PKSODCLCMBUCPW-LVNBQDLPSA-N; synonyms 2-Ser-thr-leu-enkephalin; Enkephalin, Ser(2), Leu(5), Thr(6)-; [D-Ser2,Leu5]Enkephalin-Thr6; KEGG C20165
Naltriben (cpd21399): formula C26H26NO4, charge 1, mass 415.0; SMILES Oc1ccc2c3c1O[C@H]1c4oc5ccccc5c4C[C@@]4(O)[C@@H](C2)[NH+](CC2CC2)CC[C@]314; InChIKey ZHVWWEYETMPAMX-IFKAHUTRSA-O; synonyms NTB; KEGG C20166
7-Benzylidenenaltrexone (cpd21400): formula C27H28NO4, charge 1, mass 429.0; SMILES O=C1/C(=C/c2ccccc2)C[C@]2(O)[C@H]3Cc4ccc(O)c5c4[C@@]2(CC[NH+]3CC2CC2)[C@H]1O5; InChIKey WXOUFNFMPVMGFZ-BDQAUFNLSA-O; synonyms BNTX; KEGG C20167
(-)TAN-67 (cpd21401): formula C23H25N2O, charge 1, mass 344.0; SMILES C[NH+]1CC[C@]2(c3cccc(O)c3)Cc3nc4ccccc4cc3C[C@H]2C1; InChIKey LEPBHAAYNPPRRA-WMZHIEFXSA-O; KEGG C20168
(+)TAN-67 (cpd21402): formula C23H25N2O, charge 1, mass 344.0; SMILES C[NH+]1CC[C@@]2(c3cccc(O)c3)Cc3nc4ccccc4cc3C[C@@H]2C1; InChIKey LEPBHAAYNPPRRA-XXBNENTESA-O; KEGG C20169
Benzoyl isothiocyanate (cpd21403): formula C8H5NOS, charge 0, mass 163.0; SMILES O=C(N=C=S)c1ccccc1; InChIKey CPEKAXYCDKETEN-UHFFFAOYSA-N; KEGG C20170
Icilin (cpd21404): formula C16H13N3O4, charge 0, mass 311.0; SMILES O=C1NC(c2cccc([N+](=O)[O-])c2)=CCN1c1ccccc1O; InChIKey RCEFMOGVOYEGJN-UHFFFAOYSA-N; synonyms AG 3-5; KEGG C20171
Cubebol (cpd21405): formula C15H26O, charge 0, mass 222.0; SMILES CC(C)[C@@H]1CC[C@@H](C)[C@@]23CC[C@](C)(O)[C@@H]2[C@@H]13; InChIKey KONGRWVLXLWGDV-BYGOPZEFSA-N; synonyms (-)-(1R,4S,5R,6R,7S,10R)-7-isopropyl-4,10-dimethyl-tricyclo[4.4.0.0(1,5)]decan-4-ol; (-)-cubebol; (1R,4S,5R,6R,7S,10R)-7-isopropyl-4,10-dimethyl-tricyclo[4.4.0.0(1,5)]decan-4-ol; (3S,3aR,3bR,4S,7R,7aR)-3,7-dimethyl-4-(propan-2-yl)octahydro-1H-cyclopenta[1,3]cyclopropa[1,2]benzen-3-ol; cubeb camphor; KEGG C20172; MetaCyc CPD-13860; ChEBI 63446; reaction: H2O + Farnesyldiphosphate <=> PPi + Cubebol (rxn16729)
(+)-gamma-Cadinene (cpd21406): formula C15H24, charge 0, mass 204.0; SMILES C=C1CC[C@@H](C(C)C)[C@@H]2C=C(C)CC[C@@H]12; InChIKey WRHGORWNJGOVQY-KKUMJFAQSA-N; synonyms (1S,4aR,8aR)-1-isopropyl-7-methyl-4-methylene-1,2,3,4,4a,5,6,8a-octahydronaphthalene; (1S,4aR,8aR)-7-methyl-4-methylidene-1-(propan-2-yl)-1,2,3,4,4a,5,6,8a-octahydronaphthalene; D-gamma-cadinene; epi-muurolene; KEGG C20173; MetaCyc CPD-8787; ChEBI 63205; reaction: Farnesyldiphosphate => PPi + (+)-gamma-Cadinene (rxn16730)
Bicyclogermacrene (cpd21408): formula C15H24, charge 0, mass 204.0; SMILES C/C1=C\[C@H]2[C@@H](CC/C(C)=C/CC1)C2(C)C; InChIKey VPDZRSSKICPUEY-JEPMYXAXSA-N; synonyms (+)-bicyclogermacrene; (1S,2E,6E,10R)-3,7,11,11-tetramethylbicyclo[8.1.0]undeca-2,6-diene; KEGG C20175; MetaCyc CPD-13870; ChEBI 63709; reaction: Farnesyldiphosphate => PPi + Bicyclogermacrene (rxn16738)
7-epi-Sesquithujene (cpd21410): formula C15H24, charge 0, mass 204.0; SMILES CC(C)=CCC[C@@H](C)[C@@]12CC=C(C)[C@@H]1C2; InChIKey UCQHFDKBUHCAFR-ILXRZTDVSA-N; synonyms (+)-7-epi-Sesquithujene; (+)-7-epi-sesquithujene; (1S,5R)-2-methyl-5-[(2R)-6-methylhept-5-en-2-yl]bicyclo[3.1.0]hex-2-ene; sesquithujene; KEGG C20177; MetaCyc CPD-13875; ChEBI 63710; reaction: Farnesyldiphosphate => PPi + 7-epi-Sesquithujene (rxn16739)
Sesquithujene (cpd21411): formula C15H24, charge 0, mass 204.0; SMILES CC(C)=CCC[C@H](C)[C@@]12CC=C(C)[C@@H]1C2; InChIKey UCQHFDKBUHCAFR-KKUMJFAQSA-N; synonyms (+)-(2S,6S,7S)-sesquithujene; (+)-Sesquithujene; (1S,5R)-2-methyl-5-[(2S)-6-methylhept-5-en-2-yl]bicyclo[3.1.0]hex-2-ene; 7-epi-sesquithujene; KEGG C20178; MetaCyc CPD-13874; ChEBI 63711; reaction: Farnesyldiphosphate => PPi + Sesquithujene (rxn16740)
Avermitilol (cpd21414): formula C15H26O, charge 0, mass 222.0; SMILES C[C@@H]1CC[C@H](O)[C@@]2(C)CC[C@@H]3[C@H]([C@H]12)C3(C)C; InChIKey BLGPPSRDEKNCLT-CDWXYHGHSA-N; synonyms (1aR,3aS,4S,7R,7aS,7bR)-1,1,3a,7-tetramethyldecahydro-1H-cyclopropa[a]naphthalen-4-ol; KEGG C20181; MetaCyc CPD-13863; ChEBI 63702; reaction: H2O + Farnesyldiphosphate => PPi + Avermitilol (rxn16734)
(-)-delta-Cadinene (cpd21415): formula C15H24, charge 0, mass 204.0; SMILES CC1=C[C@H]2C(=C(C)CC[C@@H]2C(C)C)CC1; InChIKey FUCYIEXQVQJBKY-UKRRQHHQSA-N; synonyms (1R,8aS)-4,7-Dimethyl-1-(propan-2-yl)-1,2,3,5,6,8a-hexahydronaphthalene; (1R,8aS)-4,7-dimethyl-1-(propan-2-yl)-1,2,3,5,6,8a-hexahydronaphthalene; (1R,8aS)-4,7-dimethyl-1-isopropyl-1,2,3,5,6,8a-hexahydronaphthalene; KEGG C20182; MetaCyc CPD-13866; ChEBI 63703; reaction: Farnesyldiphosphate => PPi + (-)-delta-Cadinene (rxn16735)